Anethole trithione Predicted Metabolism Pathway new (PW175969)

Organism: Homo sapiens
Category: Metabolic

Description:
Metabolites of Anethole trithione are predicted with biotransformer.

Proteins:
Cytochrome P450 3A4 (CYP3A4, P08684)

Compounds and other labels in the diagram:
Anethole; Liver

References:
PMID 35536252